alpha-Farnesene
KEGG compound C09665
Also called: (3E,6E)-alpha-Farnesene

Properties
  Formula: C15H24
  Exact mass: 204.1878
  Mol weight: 204.35

Reactions
  trans,trans-Farnesyl diphosphate <=> alpha-Farnesene + Diphosphate (R08696, EC 4.2.3.46)

Pathways
  Sesquiterpenoid and triterpenoid biosynthesis (map00909)
  Biosynthesis of secondary metabolites (map01110)

Classification
  Phytochemical compounds > Terpenoids > Sesquiterpenoids (C15) > Farnesenes

Cross-references
  CAS: 502-61-4
  PubChem: 11855
  KNApSAcK: C00003130
  NIKKAJI: J47.112G
